MNXR149301: 3beta-hydroxy-4beta-methyl-5alpha-cholest-7-ene-4alpha-carbaldehyde,NADH:oxygen oxidoreductase (hydroxylating)

Reaction: NADH + 3beta-hydroxy-4beta-methyl-5alpha-cholest-7-ene-4alpha-carbaldehyde + O2 = 4alpha-carboxy-4beta-methyl-5alpha-cholest-7-ene-3beta-ol + NAD(+) + H2O
Mass and charge balanced.
EC numbers: 1.14.13.72 (Transferred entry: 1.14.18.9)

The same reaction in each source database:
- ModelSEED rxn11661 (3beta-hydroxy-4beta-methyl-5alpha-cholest-7-ene-4alpha-carbaldehyde,NADH:oxygen oxidoreductase (hydroxylating); 3beta-hydroxy-4beta-methyl-5alpha-cholest-7-ene-4alpha-; 4,4-dimethyl-5alpha-cholest-7-en-3beta-ol,NAD(P)H:oxygen oxidoreductase (hydroxylating); 4,4-dimethyl-5alpha-cholest-7-en-3beta-ol,hydrogen-donor:oxygen oxidoreductase (hydroxylating); 4-methylsterol oxidase; R05734; carbaldehyde,NADH:oxygen oxidoreductase (hydroxylating); methylsterol hydroxylase; methylsterol monooxygenase): NADH + O2 + 3beta-Hydroxy-4beta-methyl-5alpha-cholest-7-ene-4alpha-carbaldehyde = H2O + NAD + 3beta-Hydroxy-4beta-methyl-5alpha-cholest-7-ene-4alpha-carboxylate
- ModelSEED rxn38402 (4-methylsterol oxidase; 3beta-hydroxy-4beta-methyl-5alpha-cholest-7-ene-4alpha-; 3beta-hydroxy-4beta-methyl-5alpha-cholest-7-ene-4alpha-carbaldehyde,NADH:oxygen oxidoreductase (hydroxylating); 4,4-dimethyl-5alpha-cholest-7-en-3beta-ol,NAD(P)H:oxygen oxidoreductase (hydroxylating); 4,4-dimethyl-5alpha-cholest-7-en-3beta-ol,hydrogen-donor:oxygen oxidoreductase (hydroxylating); RXN-6269.r.maizeexp.NAD_NADH; carbaldehyde,NADH:oxygen oxidoreductase (hydroxylating); methylsterol hydroxylase; methylsterol monooxygenase): NADH + O2 + 3beta-Hydroxy-4beta-methyl-5alpha-cholest-7-ene-4alpha-carbaldehyde = H2O + NAD + 3beta-Hydroxy-4beta-methyl-5alpha-cholest-7-ene-4alpha-carboxylate
